(Z)-2-Methylbutanal oxime <=> 2-Methylbutanenitrile + H2O
KEGG reaction R11639

## Equation
(Z)-2-Methylbutanal oxime <=> 2-Methylbutanenitrile + H2O

## Compounds
H2O (C00001, H2O)
(Z)-2-Methylbutanal oxime (C20312, C5H11NO)
2-Methylbutanenitrile (C21525, C5H9N)

## Substrate-product pairs
(Z)-2-Methylbutanal oxime / 2-Methylbutanenitrile (RC03480)

## Pathways
Cyanoamino acid metabolism (map00460)

## Enzymes
(E)-2-methylbutanal oxime monooxygenase (EC 1.14.14.41)

## Orthologs
(E)-2-methylbutanal oxime monooxygenase (CYP71E7, K16265)

## Comment
the second step of three-step reaction (see R11597, R10030+R11639+R11640)
